Organism: Homo sapiens
Assembly: Heterotetramer

Components:
MVB12A (Multivesicular body subunit 12A, UniProt Q96EY5), 1 copy
TSG101 (Tumor susceptibility gene 101 protein, UniProt Q99816), 1 copy
VPS37B (Vacuolar protein sorting-associated protein 37B, UniProt Q9H9H4), 1 copy
VPS28 (Vacuolar protein sorting-associated protein 28 homolog, UniProt Q9UK41), 1 copy

Reactome: R-HSA-184398
PDB structures: 6vme
Evidence: physical interaction evidence used in manual assertion (ECO:0000353); wwpdb:6vme
References: PMID 32424346, PMID 17145965, PMID 18005716

Complex: ESCRT-I complex, VPS37B-MVB12A variant
Complex Portal accession: CPX-2505

The ESCRT machinery, consisting of ESCRT-0 (this complex), -I, -II (CPX-2506), -III (CPX-329) and -IV (VPS4A/B complex, CPX-338) has been implicated in membrane scission steps, transforming a single, continuous bilayer into two distinct bilayers, either from within the neck of a vesicle budding away from the cytoplasm or from within a membrane tubule, while segregating cargo throughout the process. Membrane fission processes include: a) the sorting of multivesicular bodies (MVB) in the endocytic pathway; cargoes destined for inclusion into the MVB pathway are covalently modified with ubiquitin, recognized by ubiquitin-binding domains in the early ESCRTs (ESCRT-0, -I, and -II) and sequestered into endosomal microdomains that bud into the endosome as intralumenal vesicles aided by ESCRT-III, b) downregulation of cell-surface receptors, c) repair of plasma membrane wounds, d) abscission of the cellular bridge during cytokineses, d) nuclear envelope sealing by annular fusion and e) budding of virions (especially HIV-1) from the plasma membrane. The ESCRT machinery seems to play an indirect role in the proper functioning of cellular polarity and migration, the miRNA machinery and gene expression regulation. ESCRT-0 binds to and clusters ubiquitinated cargo for delivery into MVBs, and recruits clathrin, ubiquitin ligases, and deubiquitinating enzymes. ESCRT-0 recruits ESCRT-I which engages ESCRT-II to nucleate ESCRT-III polymerization. VPS4A/B complex, also known as ESCRT-IV, disassembles ESCRT-III to recycle its subunits. The ESCRT-III complex facilitates changes in membrane architecture by oligomerizing to form spiral, filament-like tubules, accumulation of which is associated with membrane constriction and fission. Disassembly of ESCRT-III by VPS4A/B may be a required step for fission.

Properties: TSG101, VPS37, and MVB12 assemble into a stalk that consists in part of an unusual antiparallel coiled-coil. TSG101, VPS28, and VPS37 form a headpiece region consisting of three pairs of antiparallel helices, one pair from each subunit, spread out in the shape of a fan. A binary TSG101-VPS37 complex is required to create a high affinity MVB12A binding site. There is some evidence of selectivity of pairings of VPS37 and MVB12/UBAP1 family members within ESCRT-I.

Gene Ontology: ESCRT I complex (GO:0000813); endosome membrane (GO:0010008); multivesicular body assembly (GO:0036258); protein transport to vacuole involved in ubiquitin-dependent protein catabolic process via the multivesicular body sorting pathway (GO:0043328); membrane fission (GO:0090148)